EPC2 (enhancer of polycomb 2)
Homo sapiens, CollecTRI2

Regulator class: candidate transcription cofactor
Content: signed links from curated resources and from text mining of abstracts (ExTRI2); counts in brackets are statements of an increase or a decrease

Repressed targets (1):
- MYC (MYC proto-oncogene, bHLH transcription factor): ExTRI2; PMID 24166297
